# CceR (GapR) regulon

Organism: Silicibacter TM1040
Source: RegPrecise 3
Regulator type: Transcription factor
Size: 14 genes in 11 operons
Method: comparative genomics reconstruction; positions are relative to the first gene's start codon

Regulated operons:
- tal. Site: CGCTGTTTACGCTAACATGC at -129 (score 5.3). Genes: tal (TM1040_2379): Transaldolase (EC 2.2.1.2).
- pycA. Site: GCAAGTGAGCGCAATCATGC at -102 (score 4.5). Genes: pycA (TM1040_2028): Pyruvate carboxyl transferase (EC 6.4.1.1).
- pykA. Site: AAATGTTTGCGTTAACGGTC at -114 (score 4.9). Genes: pykA (TM1040_2516): Pyruvate kinase (EC 2.7.1.40).
- gapB. Sites: CTTCGTTAGCGATAACGATA at -85 (score 4.7); GAGTGATAGCGGTACCAGTG at -60 (score 4.5). Genes: gapB (TM1040_0417): Glyceraldehyde-3-phosphate dehydrogenase (EC 1.2.1.13).
- gapA. Sites: AACAGTTACCGCAAACGCCG at -150 (score 4.8); AGGTGTTAACGCCACCATCA at -126 (score 4.3); AAGGTTTTGCGCTAACAGTC at -107 (score 4.5). Genes: gapA (TM1040_1111): Gllyceraldehyde-3-phosphate dehydrogenase (EC 1.2.1.13).
- pckA. Sites: TTTTGGTGGCGCTAAAGGTT at -198 (score 4); GCTTGGTTGCGCTAACGACC at -177 (score 5.1). Genes: pckA (TM1040_2442): Phosphoenolpyruvate carboxykinase (EC 4.1.1.49).
- scrK. Site: AAATGTTAGCGCTTTCAGGT at -93 (score 4.7). Genes: scrK (TM1040_3042): Fructokinase (EC 2.7.1.4).
- pgi-zwf-edd-eda. Sites: GCAAGTTTGCGAAAATTTGG at -130 (score 3.8); CATTGTTAGCGCTAACTTGG at -98 (score 5.5). Genes: pgi (TM1040_0378): Glucose-6-phosphate isomerase (EC 5.3.1.9); zwf (TM1040_0377): Glucose-6-phosphate 1-dehydrogenase (EC 1.1.1.49); edd (TM1040_0376): Phosphogluconate dehydratase (EC 4.2.1.12); eda (TM1040_0375): 2-dehydro-3-deoxyphosphogluconate aldolase (EC 4.1.2.14).
- eno. Sites: AAGGGTGAGCGCTATCATCT at -214 (score 4.1); AGCCGTTAGCGGTAACGCTT at -89 (score 5.1). Genes: eno (TM1040_0931): Enolase (EC 4.2.1.11).
- fba. Site: GGGCGTTAGCGCAACCATTG at -105 (score 5). Genes: fba (TM1040_1976): Fructose-bisphosphate aldolase class I (EC 4.1.2.13).
- yedI. Sites: GACTGTTAGCGCAAAACCTT at -167 (score 4.5); TGATGGTGGCGTTAACACCT at -148 (score 4.3); CGGCGTTTGCGGTAACTGTT at -124 (score 4.8). Genes: yedI (TM1040_1112): conserved inner membrane protein.

Biological process: Central carbohydrate metabolism
Effector: 6-phosphogluconate
Regulator family: LacI
Regulator locus tag: TM1040_3128
Regulog: CceR (GapR) - Rhodobacterales
